RHEA:66692: dTDP-beta-L-rhamnose + L-arginyl-[protein] = N(omega)-(alpha-L-rhamnosyl)-L-arginyl-[protein] + dTDP + H(+)

Participants:
- dTDP-beta-L-rhamnose [dTDP-6-deoxy-β-L-mannose(2−)]: CHEBI:57510; formula C16H24N2O15P2, charge -2; SMILES Cc1cn([C@H]2C[C@H](O)[C@@H](COP(=O)([O-])OP(=O)([O-])O[C@H]3O[C@@H](C)[C@H](O)[C@@H](O)[C@H]3O)O2)c(=O)[nH]c1=O
- L-arginyl-[protein]: GENERIC:10532; reactive part L-arginine residue (CHEBI:29965)
- N(omega)-(alpha-L-rhamnosyl)-L-arginyl-[protein]: GENERIC:17096; reactive part N(omega)-(alpha-L-rhamnosyl)-L-arginyl residue (CHEBI:167445)
- dTDP [dTDP(3−)]: CHEBI:58369; formula C10H13N2O11P2, charge -3; SMILES Cc1cn([C@H]2C[C@H](O)[C@@H](COP(=O)([O-])OP(=O)([O-])[O-])O2)c(=O)[nH]c1=O
- H(+) [hydron]: CHEBI:15378; formula H, charge 1; SMILES [H+]
Reaction SMILES (left to right): CC1=CN([C@H]2C[C@H](O)[C@@H](COP(=O)([O-])OP(=O)([O-])O[C@H]3O[C@@H](C)[C@H](O)[C@@H](O)[C@H]3O)O2)C(=O)NC1=O.*N[C@@H](CCCNC(N)=[NH2+])C(*)=O>>*N[C@@H](CCCNC(=[NH2+])N[C@@H]1O[C@@H](C)[C@H](O)[C@@H](O)[C@H]1O)C(*)=O.CC1=CN([C@H]2C[C@H](O)[C@@H](COP(=O)([O-])OP(=O)([O-])[O-])O2)C(=O)NC1=O.[H+]
Status: approved, chemically balanced.
Gene Ontology function: GO:0106361 protein-arginine rhamnosyltransferase activity

Enzymes curated in Swiss-Prot (5 proteins, 5 organisms):
- Neisseria meningitidis serogroup B / serotype 15 (strain H44/76): earP, Protein-arginine rhamnosyltransferase (E6MVV9; physiological direction left-to-right; experimental; PMID:29440735)
- Pseudomonas aeruginosa (strain ATCC 15692 / DSM 22644 / CIP 104116 / JCM 14847 / LMG 12228 / 1C / PRS 101 / PAO1): earP, Protein-arginine rhamnosyltransferase (Q9HZZ1; physiological direction left-to-right; experimental; PMID:31010899, PMID:26060278)
- Pseudomonas putida (strain ATCC 47054 / DSM 6125 / CFBP 8728 / NCIMB 11950 / KT2440): earP, Protein-arginine rhamnosyltransferase (Q88LS1; physiological direction left-to-right; experimental; PMID:28951478)
- Shewanella oneidensis (strain ATCC 700550 / JCM 31522 / CIP 106686 / LMG 19005 / NCIMB 14063 / MR-1): earP, Protein-arginine rhamnosyltransferase (Q8EEP8; physiological direction left-to-right; experimental; PMID:25686373)
- Neisseria meningitidis: earP, Protein-arginine rhamnosyltransferase (A0A0T7AQA7; physiological direction left-to-right; curator inference; PMID:26840407)

Literature: PMID:25686373
